RHEA:87551: 3-methylbutanoate + ATP + CoA = 3-methylbutanoyl-CoA + ADP + phosphate

Left side:
- 3-methylbutanoate [isovalerate]: CHEBI:48942; formula C5H9O2, charge -1; SMILES CC(C)CC(=O)[O-]
- ATP [ATP(4−)]: CHEBI:30616; formula C10H12N5O13P3, charge -4; SMILES Nc1ncnc2c1ncn2[C@@H]1O[C@H](COP(=O)([O-])OP(=O)([O-])OP(=O)([O-])[O-])[C@@H](O)[C@H]1O
- CoA [coenzyme A(4−)]: CHEBI:57287; formula C21H32N7O16P3S, charge -4; SMILES CC(C)(COP(=O)([O-])OP(=O)([O-])OC[C@H]1O[C@@H](n2cnc3c(N)ncnc32)[C@H](O)[C@@H]1OP(=O)([O-])[O-])[C@@H](O)C(=O)NCCC(=O)NCCS
Right side:
- 3-methylbutanoyl-CoA [isovaleryl-CoA(4−)]: CHEBI:57345; formula C26H40N7O17P3S, charge -4; SMILES CC(C)CC(=O)SCCNC(=O)CCNC(=O)[C@H](O)C(C)(C)COP(=O)([O-])OP(=O)([O-])OC[C@H]1O[C@@H](n2cnc3c(N)ncnc32)[C@H](O)[C@@H]1OP(=O)([O-])[O-]
- ADP [ADP(3−)]: CHEBI:456216; formula C10H12N5O10P2, charge -3; SMILES Nc1ncnc2c1ncn2[C@@H]1O[C@H](COP(=O)([O-])OP(=O)([O-])[O-])[C@@H](O)[C@H]1O
- phosphate [hydrogenphosphate]: CHEBI:43474; formula HO4P, charge -2; SMILES O=P([O-])([O-])O
Status: approved, chemically balanced.

Enzymes curated in Swiss-Prot (6 proteins, 2 organisms):
- Pyrococcus furiosus (strain ATCC 43587 / DSM 3638 / JCM 8422 / Vc1): acdBI, Acyl-CoA synthetase [ADP-forming] I subunit beta (E7FHP1; experimental; PMID:9119024); acdAI, Acyl-CoA synthetase [ADP-forming] I subunit alpha (E7FI45; experimental; PMID:9119024)
- Thermococcus kodakarensis (strain ATCC BAA-918 / JCM 12380 / KOD1) (Pyrococcus kodakaraensis (strain KOD1)): TK1880, Succinate--CoA ligase [ADP-forming] subunit alpha (Q5JEN7; experimental; PMID:17640871); TK0139, Acyl-CoA synthetase [ADP-forming] II subunit alpha (Q5JFH7; experimental; PMID:17640871); TK0944, Acyl-CoA synthetase [ADP-forming] III subunit alpha (Q5JIA8; experimental; PMID:24163338); TK0943, Acyl-CoA synthetase [ADP-forming] subunit beta (Q5JIA9; experimental; PMID:17640871, PMID:24163338)

Literature: PMID:24163338, PMID:9119024
